MNXR135658: factor independent urate hydroxylase

Reaction: 1,3,7-Trimethyluric acid (MNXM1368926) + O2 (MNXM735438) = CO2 (MNXM13) + S-(+)-3,6,8-trimethylallantoin (MNXM6778)
Not balanced or not checked.
Compounds:
- 1,3,7-Trimethyluric acid (MNXM1368926; seedM:cpd15077), C8H10N4O3, charge 0, SMILES CN1C(=O)N(C)C(O)=C2C1=NC(=O)N2C
- O2 (MNXM735438; chebi:15379), O2, charge 0, SMILES O=O
- CO2 (MNXM13; chebi:16526), CO2, charge 0, SMILES O=C=O
- S-(+)-3,6,8-trimethylallantoin (MNXM6778; metacycM:CPD-16699), C7H12N4O3, charge 0, SMILES CNC(=O)N(C)[C@@H]1NC(=O)N(C)C1=O
EC numbers: 1.7.3.3 (factor independent urate hydroxylase)

The same reaction in each source database:
- ModelSEED rxn07771: O2 + 2 H+ + 1,3,7-Trimethyluric acid = CO2 + 3,6,8-Trimethylallantoin
